MNXR159202: reaction in the MetaNetX namespace

Reaction: Lipid = Diglucosyl-1,2 dimyristoylglycerol + Diglucosyl-1,2 dipalmitoylglycerol + Monoglucosyl-1,2 dimyristoylglycerol + Monoglucosyl-1,2 dipalmitoylglycerol + Myristoylcardiolipin + Myristoyllysylphophatidylglycerol + Palmitoylcardiolipin + Palmitoyllysylphophatidylglycerol + Phosphatidylglycerol dihexadecanoyl + Phosphatidylglycerol dioctadecanoyl + Phosphatidylglycerol ditetradecanoyl + Stearoylcardiolipin + Stearoyllysylphophatidylglycerol
Not balanced or not checked.
Compounds:
- Lipid (MNXM1092077; biggM:LIPID)
- Diglucosyl-1,2 dimyristoylglycerol (MNXM1092854; biggM:dgludmygl)
- Diglucosyl-1,2 dipalmitoylglycerol (MNXM1092855; biggM:dgludpalmgl)
- Monoglucosyl-1,2 dimyristoylglycerol (MNXM1093382; biggM:mglucsyldmygl)
- Monoglucosyl-1,2 dipalmitoylglycerol (MNXM1093383; biggM:mglucsyldpalmgl)
- Myristoylcardiolipin (MNXM1093401; biggM:mycdlpn)
- Myristoyllysylphophatidylglycerol (MNXM1093404; biggM:myrphgl)
- Palmitoylcardiolipin (MNXM1093692; biggM:palmcdlpn)
- Palmitoyllysylphophatidylglycerol (MNXM1093694; biggM:palmphgl)
- Phosphatidylglycerol dihexadecanoyl (MNXM1093978; biggM:phosglcdihexdec)
- Phosphatidylglycerol dioctadecanoyl (MNXM1093979; biggM:phosglcdioctdec)
- Phosphatidylglycerol ditetradecanoyl (MNXM1093980; biggM:phosglcditetdec)
- Stearoylcardiolipin (MNXM1094152; biggM:strcdlpn)
- Stearoyllysylphophatidylglycerol (MNXM1094153; biggM:strphglc)

The same reaction in each source database:
- BiGG LIPID: Lipid = Monoglucosyl-1,2 dipalmitoylglycerol + Monoglucosyl-1,2 dimyristoylglycerol + Diglucosyl-1,2 dipalmitoylglycerol + Diglucosyl-1,2 dimyristoylglycerol + Phosphatidylglycerol dihexadecanoyl + Phosphatidylglycerol ditetradecanoyl + Phosphatidylglycerol dioctadecanoyl + Palmitoyllysylphophatidylglycerol + Myristoyllysylphophatidylglycerol + Stearoyllysylphophatidylglycerol + Palmitoylcardiolipin + Myristoylcardiolipin + Stearoylcardiolipin
